Pts (MGI:MGI:1338783)
GO-CAM causal activity model. Organism: Mus musculus.

Annotated activities:
- Pts has 6-pyruvoyltetrahydropterin synthase activity [direct assay: PMID 9894812]
- Pts has identical protein binding; input Pts [physical interaction: PMID 11591653, PMID 9894812]
- Pts acts causally upstream of or within tetrahydrobiopterin biosynthetic process [direct assay: PMID 9894812]
- Pts has protein binding; input Fndc5 [physical interaction: PMID 11591653]
- Pts has protein binding; input Pbrm1 [physical interaction: PMID 11591653]
- Pts has protein binding; input Gnpat [physical interaction: PMID 11591653]
- Pts has protein binding; input Mid1ip1 [physical interaction: PMID 11591653]
Other statements:
- Pts (located in mitochondrion) [high throughput direct assay: PMID 18614015]